NUP153 (Homo sapiens): relations recorded in Comparative Toxicogenomics Database
Pathway Commons computed the links between genes from records about chemicals. Many just mean that two genes share a chemical or a treatment in the cited papers.

NUP153 has its expression controlled by FGF2 [PMID 37664457].
NUP153 has its state changed by OGA.
NUP153 is affected by (-)-demecolcine [PMID 23649840]; 17beta-estradiol [PMID 31614463]; 2-(2-amino-3-methoxyphenyl)chromen-4-one [PMID 20041180]; 2-palmitoylglycerol [PMID 37199045]; Aflatoxin B2 alpha [PMID 30157460]; Arsenic Trioxide [PMID 21461292]; FR900359 [PMID 37730182]; LY294002 [PMID 20041180]; Silver [PMID 26014281]; Vincristine [PMID 23649840]; aflatoxin B1 [PMID 30157460]; aristolochic acid A [PMID 33212167]; atrazine [PMID 22378314]; benzatropine [PMID 34122009]; benzo[a]pyrene [PMID 30157460]; benzo[a]pyrene diol epoxide I [PMID 19150397, 20382639, 26238291]; bisphenol A [PMID 31601247]; caffeine [PMID 35688186]; calcitriol [PMID 16002434]; copper(II) sulfate [PMID 19549813]; coumarin [PMID 35688186]; diethyl maleate [PMID 20041180]; doxorubicin [PMID 29803840]; enzyme inhibitor [PMID 23301498]; formaldehyde [PMID 20655997].
NUP153 is affected by fulvestrant [PMID 31601247]; hexadecanoic acid [PMID 28073184]; hydralazine [PMID 17183730]; hydrogen peroxide [PMID 20044591]; irinotecan [PMID 18927307]; ivermectin [PMID 32959892]; methyl methanesulfonate [PMID 23649840]; methylmercury chloride [PMID 28001369]; paracetamol [PMID 22230336]; quercetin [PMID 35688186]; temozolomide [PMID 31758290]; trichostatin A [PMID 24935251]; valproic acid [PMID 17183730, 24935251, 29154799].